MNXR180912: UDP-galactose:O-glycan 1,3-alpha-D-galactosyltransferase (4hproara(ara)gal)

Reaction: UDP + Hyp(4-b1)Ara[(2-b1)Ara](3-a1)Gal = UDP-alpha-D-galactose + Hyp(4-b1)Ara(2-b1)Ara
Not balanced or not checked.

The same reaction in each source database:
- BiGG A3GALT4 (UDP-galactose:O-glycan 1,3-alpha-D-galactosyltransferase (4hproara(ara)gal)): UDP C9H11N2O12P2 + Hyp(4-b1)Ara[(2-b1)Ara](3-a1)Gal = UDPgalactose + Hyp(4-b1)Ara(2-b1)Ara
- ModelSEED rxn35330 (UDP-galactose:O-glycan 1,3-alpha-D-galactosyltransferase (4hproara(ara)gal); R_A3GALT4): UDP-galactose + Hyp(4-b1)Ara(2-b1)Ara = UDP + Hyp(4-b1)Ara[(2-b1)Ara](3-a1)Gal
